Regulon: GlnR regulon
Organism: Anoxybacillus flavithermus WK1
Source: RegPrecise 3
Regulator type: Transcription factor
Regulation mode: repressor
Size: 3 genes in 2 operons
Method: comparative genomics reconstruction; positions are relative to the first gene's start codon
Biological process: Nitrogen assimilation
Effector: Feedback-inhibited GlnA, glutamine synthetase
Regulator family: MerR
Regulator locus tag: Aflv_1508
Regulog: GlnR - Bacillales

Regulated operons:
- tnrA. Sites: TTGTTACTTTTTATAACAT at -114 (score 5.2); TTGTTACTTTTTATAACAA at -83 (score 5.1); ATGTTATAAAATATGACAT at -28 (score 5.5). Genes: tnrA (Aflv_1544): Transcriptional regulator of nitrogen assimilation, MerR family.
- glnR-glnA. Sites: ATGTGATAAAATGTAACGT at -83 (score 4.8); TTGACATATAAGTTAACAT at -60 (score 4.8). Genes: glnR (Aflv_1508): Transcriptional regulator of nitrogen excess response, MerR family; glnA (Aflv_1507): Glutamine synthetase type I (EC 6.3.1.2).
